4-oxo-2-nonenal
Daphnia pulex, Comparative Toxicogenomics Database, MeSH C403894

Interactions in context:
- SNI protein results in increased reduction of 4-oxo-2-nonenal (PMID 35085582)
- [SNI protein results in increased reduction of 4-oxo-2-nonenal] which results in increased abundance of 4-hydroxy-2-nonenal (PMID 35085582)
